MNXR159550: reaction in the MetaNetX namespace

Reaction: N6-Hydroxy-L-lysine + carboxyacetyl-[acyl-carrier protein] = N6-Hydroxy-L-lysine coupled to malonyl group + acyl carrier protein
Not balanced or not checked.
Compounds:
- N6-Hydroxy-L-lysine (MNXM1093410; biggM:n6hlys)
- carboxyacetyl-[acyl-carrier protein] (MNXM731937; chebi:17330), C3H3O3S*, charge 0, SMILES [*]SC(=O)CC(=O)O
- N6-Hydroxy-L-lysine coupled to malonyl group (MNXM1093411; biggM:n6hlysmal)
- acyl carrier protein (named as in the source reaction)

The same reaction in each source database:
- BiGG MBTK3: Acyl carrier protein + N6-Hydroxy-L-lysine coupled to malonyl group = H+ + Malonyl-[acyl-carrier protein] + N6-Hydroxy-L-lysine
